abietic acid biosynthesis (MetaCyc pathway; reactions matched in BKMS-react)

- copalyl diphosphate synthase (EC 5.5.1.12); ent-copalyl diphosphate synthase (EC 5.5.1.13) [Arabidopsis thaliana GA1]; syn-copalyl-diphosphate synthase (EC 5.5.1.14): geranylgeranyl diphosphate = (+)-copalyl diphosphate
   note: subsequently R05092; natural substrates
   ids: KEGG R02068,R06298,R06312; MetaCyc 5.5.1.13-RXN,RXN-4861,RXN-8528; BRENDA BR40507,BR44349,BS386478
- abieta-7,13-diene hydroxylase (EC 1.14.14.144): abieta-7,13-diene + dioxygen + reduced [NADPH-hemoprotein reductase] = abieta-7,13-dien-18-ol + H2O + oxidized [NADPH-hemoprotein reductase]
   note: natural substrates, generic, protein
   ids: MetaCyc RXN-8507
- no enzyme assigned: abieta-7,13-dien-18-ol + reduced [NADPH-hemoprotein reductase] + dioxygen = abieta-7,13-dien-18,18-diol + oxidized [NADPH-hemoprotein reductase] + H2O
   note: A heme-thiolate protein (P-450). This enzyme catalyzes a step in the pathway of |FRAME: CPD-8694| biosynthesis. The activity has been demonstrated in cell-free stem extracts of |FRAME: TAX-46611| (grand fir) and |FRAME: TAX-3339| (lodgepole pine) |CITS: [8311462]|, and the gene encoding the enzyme has been identified in |FRAME: TAX-3352| (loblolly pine) |CITS: [15911762]|. The recombinant enzyme catalyzed the oxidation of multiple diterpene alcohol and aldehydes, including levopimaradienol, isopimara-7,15-dienol, isopimara-7,15-dienal, dehydroabietadienol, and dehydroabietadienal. It is not able to oxidize abietadiene.; natural substrates, generic, protein
   ids: MetaCyc RXN-8508
- no enzyme assigned: abieta-7,13-diene-18-al + reduced [NADPH-hemoprotein reductase] + dioxygen = abieta-7,13-diene-18-oate + oxidized [NADPH-hemoprotein reductase] + H2O + H+
   note: natural substrates, generic, protein
   ids: MetaCyc RXN-8510
- abieta-7,13-diene synthase (EC 4.2.3.18): (+)-copalyl diphosphate = abieta-7,13-diene + diphosphate
   note: natural substrates
   ids: KEGG R06301; MetaCyc 4.2.3.18-RXN; BRENDA BR49933
-  (EC SPONTANEOUS); abieta-7,13-dien-18-ol hydroxylase (EC 1.14.14.145): abieta-7,13-dien-18,18-diol = abieta-7,13-dien-18-al + H2O
   note: natural substrates
   ids: MetaCyc RXN-8509; BRENDA BR49968
- abieta-7,13-dien-18-al dehydrogenase (EC 1.2.1.74): abieta-7,13-dien-18-al + H2O + NAD+ = abieta-7,13-dien-18-oate + NADH + H+
   note: natural substrates
   ids: KEGG R06357; MetaCyc RXN-10624; BRENDA BR49042
Gene names in square brackets are Swiss-Prot proteins with that EC number.